Organism: Homo sapiens
Category: Metabolic

## Proteins
Cytochrome P450 3A4 (CYP3A4, P08684)

## Compounds and other labels in the diagram
Liver

## Description
Metabolites of sildenafil are predicted with biotransformer.

## References
PMID 35536252, PMID 11181494, PMID 3460094, PMID 3267210

Pathway: Thiohexam Predicted Metabolism Pathway (SMP0174679, PW176357)